Threonine and Lysine Metabolism in Cricetulus griseus
Subsystem of iCHOv1_DG44, a genome-scale metabolic model of Cricetulus griseus. It holds 2 reactions and 1 gene.
The model file names no subsystems; reactions are grouped by the subsystem or pathway that their identifiers have in BiGG, VMH, KEGG or MetaCyc, so a group may be only a fragment of its pathway.

reaction | equation | compartment | EC | gene rule | PMID
THRA: Threonine aldolase | L-Threonine → Acetaldehyde + Glycine | cytosol | 4.1.2.5, 4.1.2.48 | LOC100769555 | -
OBDHm: 2 Oxobutanoate dehydrogenase | 2-Oxobutanoate + CoA + NAD+ ⇌ CO2 + NADH + Propanoyl-CoA | mitochondria | - | - | -